UMP biosynthesis via de novo pathway in Serratia marcescens

Class: Pyrimidine metabolism

Sub-pathway: (S)-dihydroorotate from bicarbonate
Step 2 of 3: Aspartate carbamoyltransferase catalytic subunit, gene pyrB, UniProt P19910, EC 2.1.3.2
  carbamoyl phosphate + L-aspartate = N-carbamoyl-L-aspartate + phosphate + H(+) [RHEA:20013]
  Evidence for the pathway: by sequence model
Step 3 of 3: Dihydroorotase, gene pyrC, UniProt Q9S3S1, EC 3.5.2.3
  (S)-dihydroorotate + H2O = N-carbamoyl-L-aspartate + H(+) [RHEA:24296]
  Cofactors: Zn(2+)
  Evidence for the pathway: by sequence model
